SBML and SBGN-ML models of atherosclerosis and atheroma formation.

This model is described in the publication: New models of atherosclerosis and multi-drug therapeutic interventions.

Andrew Parton, Victoria McGilligan, Melody Chemaly, Maurice O’Kane, Steven Watterson

Bioinformatics, bty980, https://doi.org/10.1093/bioinformatics/bty980

Motivation. Atherosclerosis is amongst the leading causes of death globally. However, it is challenging to study in vivo or in vitro and no detailed, openly-available computational models exist. Clinical studies hint that pharmaceutical therapy may be possible. Here we develop the first detailed, computational model of atherosclerosis and use it to develop multi-drug therapeutic hypotheses. Results. We assembled a network describing atheroma development from the literature. Maps and mathematical models were produced using the Systems Biology Graphical Notation (SBGN) and Systems Biology Markup Language (SBML), respectively. The model was constrained against clinical and laboratory data. We identified five drugs that together potentially reverse advanced atheroma formation.

Availability and Implementation. The map is available in the supplementary information in SBGN-ML format. The model is available in the supplementary material and from BioModels, a repository of SBML models, containing CellDesigner markup.
Publication: New models of atherosclerosis and multi-drug therapeutic interventions. | Andrew Parton, Victoria McGilligan, Melody Chemaly, Maurice O’Kane, Steven Watterson | Bioinformatics , 11/ 2018 , DOI: 10.1093/bioinformatics/bty980 | Ulster University Western Health and Social Care Trust | Motivation Atherosclerosis is amongst the leading causes of death globally. However, it is challenging to study in vivo or in vitro and no detailed, openly-available computational models exist. Clinical studies hint that pharmaceutical therapy may be possible. Here we develop the first detailed, computational model of atherosclerosis and use it to develop multi-drug therapeutic hypotheses. Results We assembled a network describing atheroma development from the literature. Maps and mathematical models were produced using the Systems Biology Graphical Notation (SBGN) and Systems Biology Markup Language (SBML), respectively. The model was constrained against clinical and laboratory data. We identified five drugs that together potentially reverse advanced atheroma formation. Availability and Implementation The map is available in the supplementary information in SBGN-ML format. The model is available in the supplementary material and from BioModels, a repository of SBML models, containing CellDesigner markup. Supplementary Information Available from Bioinformatics online.

Format: SBML (L2V4)

This describes Parton2018 - A model of Atherosclerosis and atheroma formation. (BioModels MODEL1812100001).